A KEGG ortholog group

[Pathways]
* cAMP signaling pathway (map04024)
* Cadherin signaling (map04519)
* Dopaminergic synapse (map04728)
* Cocaine addiction (map05030)
* Amphetamine addiction (map05031)
* Alcoholism (map05034)

[Functional classification]
* KEGG Orthology (KO) > Brite Hierarchies > Protein families: metabolism > Protein phosphatases and associated proteins
* Protein phosphatases and associated proteins > Protein serine/threonine phosphatases > Phosphoprotein phosphatases (PPPs) > Protein phosphatase-1 > PP1-interacting proteins (PIPs)

This ortholog is protein phosphatase 1 regulatory subunit 1B.
KEGG ortholog K15494
Symbol: PPP1R1B, DARPP32

[Genes in model organisms]
* Homo sapiens (human): PPP1R1B
* Mus musculus (house mouse): Ppp1r1b
* Rattus norvegicus (rat): Ppp1r1b
* Danio rerio (zebrafish): ppp1r1b

[Cross-references]
* GO: 0004864 0008599

[References]
* El-Rifai W et al. Gastric cancers overexpress DARPP-32 and a novel isoform, t-DARPP. Cancer Res 62:4061-4 (2002)
* Bollen M. Combinatorial control of protein phosphatase-1. Trends Biochem Sci 26:426-31 (2001) doi:10.1016/S0968-0004(01)01836-9
